Automatic matches of the figure's words to Homo sapiens gene names (unchecked): CTNNB1, APC, RUNX2, USP7
Automatic matches of the figure's words to Mus musculus gene names (unchecked): Ctnnb1, Apc, Runx2, Usp7

Caption: In the process of bone development, the BK channel plays an essential role in the activation of osteoblast proliferation and osteogenic differentiation. When BK channels are unable to function normally, they stunt bone growth by inhibiting cytosol-nucleus transportation of β-catenin transportation in the canonical Wnt signaling pathway. USP7 maintains the stability of Axin1 and facilitates the degradation of β-catenin in osteoblasts, which decreases the expression of the transcription factor Runx2 and results in bone disorders.
Paper: BK Channel Deficiency in Osteoblasts Reduces Bone Formation via the Wnt/β-Catenin Pathway. Lan Jiang, et al. Mol Cells. 2021 Aug 31;44(8):557-568. PMC8424144, F6
Pathway figure: How Kcnma1 regulates bone formation through Wnt/Beta-catenin signaling
